Paper: PMC9048124
Pathway figure: Biomimetic manganese-based theranostic nanoplatform for cancer multimodal imaging and twofold immunotherapy
